GONZALI_SUCROSE_DN
Arabidopsis thaliana, PlantGSEA

Strongly repressed  responsive to sucrose when Suc modulated is greater than 3fold (Table S1 PubmedID:16463203)

Collection: Literature

Genes (422):
AT2G27830, AT1G13990, SDP1, AT3G62950, AT1G53885, AT1G21920, JAZ7, GBF1, DSEL, AT1G01170, CLC-E, AT4G16000, ACX2, AT3G25670, AT3G09020, psbC, UPI, SWEET12, AT1G19000, AT5G18630, AT1G19660, KELP, BBX14, AT5G66260, PnsL1,
AT5G58800, PCR2, CEN2, SAUR36, FRA8, ATMG01200, AT4G25170, AT3G29240, COL5, AT1G66760, AGT, AT1G50290, AT3G51730, AT1G72820, J8, BBX27, AT2G31945, UPB1, AT3G04000, AT2G20670, AT3G19390, AT2G32150, AT3G60300, CDF2, BT2,
AT1G68440, OBP4, GSTU18, TIFY7, SCPL7, AT5G18650, AT1G15010, AT1G22190, AT1G33055, psbB, ATI1, AT3G05950, AT2G25450, bHLH121, G6PD1, AT5G51970, AT4G05070, AT4G05150, AT5G45310, AT1G07040, AT5G64380, AT4G34920, MPK17, AT5G48490, TPS8,
RVE1, AT1G21000, AT4G19420, AT1G27290, AT4G26555, AT3G23080, AT1G72060, AT2G44130, AT1G07050, PDX1L4, AT4G00750, CYP71B2, AT1G62620, atpF, AT5G66250, AT1G01240, AT1G65510, AT4G20820, ATL8, AT2G33830, AT2G37680, MES16, UGE3, SIS, AT5G44920,
BGLU16, AT4G01460, ARR11, AT3G06780, AT1G32700, OPT4, SNRK2-8, AT5G39080, BGLU46, AT3G62550, AT1G33050, OCT4, HSD5, NF-YC4, AT3G47560, AT1G25230, TBL10, AT5G51390, IVD, MYB6, AT3G23880, EMB2016, AT1G21780, KING1, AT5G47390,
OASA2, AT1G24440, NAP, AT1G76460, ndhH, AT3G15770, STP1, AT4G15610, EPR1, AT4G28240, AT4G10910, MEE51, AT2G07180, AT5G24490, IGMT1, NF-YB3, AT3G59940, GLYI7, AT2G15880, AT3G61210, AT1G75490, AT3G61260, BZIP9, clpP, AT4G27450,
AT1G10150, AT5G19860, AT3G52070, PRR7, AT1G53560, MCCA, CP12-2, AT4G33666, ACR9, TPS9, GPX1, AT3G15760, AT1G71970, CP5, AT1G51400, AT2G17710, CA2, AT2G41250, AT5G63190, AT2G40420, BCAT-2, NUDT21, RHA3A, WCRKC1, RCAR3,
MEE14, AT4G29950, AKINBETA1, AT4G15690, AT5G48110, AT3G15450, AT1G03400, RHA1B, PP2-A13, AT1G26800, AT1G05340, AT5G16120, bZIP1, HSPRO2, AT1G76590, CXXS1, AT3G17100, PRK, AT3G26510, AT5G14410, AT5G18600, AT2G18670, AT1G26665, AT1G80440, AT3G52480,
AT3G22210, AT4G35750, CYTC6A, AT1G56220, CASP2, MPL1, AT5G57785, AT1G55000, VSR7, AT3G47160, BXL1, CPD, AT2G15695, CCL, AT1G30820, ycf4, AT2G04690, AT1G69360, AT1G12010, RL5, NUDT8, AT4G37220, ETFQO, PSB27, BGAL2,
AT1G75180, AT3G12320, AT5G06980, AT5G20030, AT1G28260, UGE1, HGO, AT2G38870, AT3G11560, AT3G10020, DIN2, AT1G30720, psaA, CYSA, AT3G11930, AT5G59080, AT2G38820, AT1G21400, AT5G02160, AT1G22630, AT3G61900, AT3G07310, AGT3, accD, AT4G25940,
CBSX5, AT3G49790, J20, AT5G57655, AT1G48840, AT5G56100, GLTP3, AT4G19160, AT1G15740, PEX11D, rps15, HSFA7A, bZIP48, SYP23, AT3G55890, CYP81D4, TPS11, AT3G23760, CIPK1, AT4G17245, AT4G33150, AAE14, AT2G05540, CYCP2;1, AT1G49650,
psbD, AT3G23700, ATM2, AT1G23390, AT5G03180, TLP2, EBP, RPL18AA, AT4G33660, AT5G60680, STP14, EXPA2, ndhD, AT3G22440, AT2G17880, psbA, AT4G28703, AT1G21770, AT5G16110, PMT6, KTI1, PLPB, AT5G19120, AT5G35170, AT1G49200,
AT1G72070, AT2G21185, GASA6, UGT75B1, BGAL4, AT5G66490, PYL7, ACHT4, SWEET11, AT1G73655, AT4G38810, NIMIN-3, AT3G10120, SPL3, AT4G13030, TDT, AT5G61260, AT5G04810, ACX4, SEP4, AT1G12790, AT1G03610, ATCTH, AT5G47610, AT2G39000,
AT2G42750, AT2G36220, COL1, AT1G80180, AT2G14160, ZCF37, AT1G75190, AT2G24550, PSY1, PSK4, Fes1C, AT5G05140, LCL1, AT1G01770, WRI4, AT5G10695, PDS1, J11, LON2, ATG8F, AT1G23120, AT5G05710, AT5G23340, PPDK, AT2G15960,
AT1G23710, TED4, AT3G03990, AT4G38060, AT1G16260, COL9, SCPL13, ASN1, DJ1A, RUP1, EMB1303, AT5G16340, RMA2, ATG8E, AT5G18850, AT5G62280, ML2, AT1G13670, AT2G24240, DYL1, SNG1, HFR1, BCA6, WRKY26, CSLA14,
ADF9, AT1G09460, BCB, AT3G27350, RVE2, AT1G17990, psbT, ELF4-L4, CAT6, AT1G22890, AT1G18460, CASP5, AT2G46220, PGL1, AT2G29290, GLTP2, AT2G36950, AT1G74840, AT3G16120, AT4G15700, PDF1.4, ASD1, CYP71B3, CYP71B19, DIN4,
NLA, PP2-A14, AT4G38700, CYP81D11, MYBL2, AT5G54630, AT1G02660, AT3G03150, AT1G21680, AT1G49210, TI2, SEN1, AT4G38690, AT2G44010, AT3G07350, AT4G30690, BMY3, HPR, rps16, AT5G55970, AT5G39520, AT4G16190
